Polyol pathway
Organism: Rattus norvegicus. WikiPathways WP1303.
This pathway was inferred from Homo sapiens pathway WP690(r29659)] with a 75% conversion rate.
Classified as: glucose utilization pathway; cell; epithelial cell of proximal tubule

When glucose is unused, it is metabolized via the polyol pathway. This pathway consists of two main enzymatic steps. First, glucose is reduced to sorbitol by aldose reductase. In this step, NADPH is oxidized to NADP+. The next step is the oxidation of sorbitol to D-fructose by sorbitol dehydrogenase.
Fructose can then be phosphorylated by fructokinase and subsequently be metabolized via dihydroxyacetone phosphate or glyceraldehyde to D-glyceraldehyde 3-phosphate, which can be used as a substrate in the process of glycolysis.
The sorbitol pathway plays a role in diabetic renal complications because aldose reductase metabolizes the excess of glucose to toxic metabolites that induce hyperfiltration and glomerular dysfunction.

Interactions (the order is not curated; it follows the arrows of the diagram):
1. D-Glucose -> Sorbitol (promoted by Akr1b1)
2. D-Glucose -> glycolysis (dashed line)
3. Sorbitol -> D-Fructose (promoted by SORD)
4. D-Fructose -> Fructose 1-phosphate (promoted by Khk)
5. Fructose 1-phosphate -> Dihydroxyacetone phosphate
6. Fructose 1-phosphate -> Glyceraldehyde (promoted by Aldob)
7. Dihydroxyacetone phosphate -> D-Glyceraldehyde 3-phosphate
8. D-Glyceraldehyde 3-phosphate -> glycolysis (dashed line)
9. Glyceraldehyde -> D-Glyceraldehyde 3-phosphate

Genes and proteins (4): Khk, Aldob, Akr1b1, Sord

Metabolites: Sorbitol, D-Glucose, D-Fructose, Dihydroxyacetone phosphate, Glyceraldehyde, Fructose 1-phosphate, D-Glyceraldehyde 3-phosphate

References:
- Dunlop M (2000) Aldose reductase and the role of the polyol pathway in diabetic nephropathy. Kidney Int Suppl. PMID 10997684
- Tolan DR (1995) Molecular basis of hereditary fructose intolerance: mutations and polymorphisms in the human aldolase B gene. Hum Mutat. PMID 8535439
- Brownlee M (2001) Biochemistry and molecular cell biology of diabetic complications. Nature. PMID 11742414